Pathway figure: Kennedy Cycle: the biochemical pathway for synthesizing new neuronal membranes
Paper: The LipiDiDiet trial: what does it add to the current evidence for Fortasyn Connect in early Alzheimer’s disease?. Jill Rasmussen. Clin Interv Aging. 2019;14:1481-1492. PMC6699494, F1

Caption: Kennedy Cycle: the biochemical pathway for synthesizing new neuronal membranes. Developed from Kennedy et al, 1956 and adapted with permission of Annual Reviews, from Use of phosphatide precursors to promote synaptogenesis, Wurtman RJ, Cansev M, Sakamoto T, Ulus IH, 29, 2009; permission conveyed through Copyright Clearance Center, Inc.
